Pathway figure: Targeting TET2 as a Therapeutic Approach for Angioimmunoblastic T Cell Lymphoma
Paper: Targeting TET2 as a Therapeutic Approach for Angioimmunoblastic T Cell Lymphoma. Lina Hu, et al. Cancers (Basel). 2022 Nov;14(22):5699. PMC9688210, F1
Possible Homo sapiens genes, matched automatically to the figure's text: TET2, RHOA, CD4, ICOS, CD28, FOXO1, MTOR

Caption: Interaction between TET2 and RHOA mutations. TET2 loss increases HSPCs self-renewal and proliferation. Cooperativity between TET2 loss and RHOA G17V in T cell lineage suppresses the CD8+ T cell differentiation and endows the naïve CD4+ T cells with a competitive advantage, skews cells differentiation toward Tfh cells, and induces abnormal Tfh cell activation and transformation. ICOS exerts its costimulatory function via the ICOS-PI3K-mTOR signaling pathway, which is essential in driving Tfh lineage differentiation and maintaining the Tfh phenotype. In addition, ICOS activates AKT via PI3K. By phosphorylating the transcription factor FOXO1, AKT reduces the transcription factor KIF2, leading to a significant increase in the number of Tfh cells. Both of these pathways play an essential role in promoting Tfh lineage specification and AITL transformation. HSC, hematopoietic stem cells; MPP, multipotent blood progenitors; CLP, common lymphoid progenitors; CMP, common myeloid progenitors; Treg, regulatory T cell; Th1, T helper 1 cell; Th2, T helper 2 cell; Th17, T helper 17 cell; Tfh cell, follicular helper T cell; DC, dendritic cell; MHC/Ag, antigen presented on major histocompatibility complex; TCR, T-cell receptor; ICOS, inducible T-cell co-stimulator; PI3K, phosphatidylinositol-3-kinase; AKT, protein kinase B; mTOR, mammalian target of rapamycin; FOXO1, forkhead box O1; AITL, angioimmunoblastic T-cell lymphoma.
